Complex: SMYLE 2 complex
Species: Homo sapiens
Database: CORUM
Description: SMYLE (Q5VU43-13) is a splice variant of PDE4DIP.
Synonyms: DE4DIP(SMYLE variant)-EB1-EB3 complex
Functions: regulation of microtubule nucleation
Purification: cross-linking study; pull down
Reference: PMID 29162697

Subunits (3):
- PDE4DIP (phosphodiesterase 4D interacting protein): Myomegalin
- MAPRE1 (microtubule associated protein RP/EB family member 1): Microtubule-associated protein RP/EB family member 1
- MAPRE3 (microtubule associated protein RP/EB family member 3): Microtubule-associated protein RP/EB family member 3
